EC 2.5.1.25: tRNA-uridine aminocarboxypropyltransferase

Class: Transferases (EC 2.-.-.-) > Transferring alkyl or aryl groups, other than methyl groups (EC 2.5.-.-) > Transferring alkyl or aryl groups, other than methyl groups (EC 2.5.1.-)
Reaction catalysed:
- a uridine in tRNA + S-adenosyl-L-methionine = a 3-[(3S)-3-amino-3-carboxypropyl]uridine in tRNA + S-methyl-5'-thioadenosine + H(+)
Rhea reactions: uridine(47) in tRNA(Phe) + S-adenosyl-L-methionine = 3-[(3S)-3-amino-3-carboxypropyl]uridine(47) in tRNA(Phe) + S-methyl-5'-thioadenosine + H(+) (RHEA:12300); a uridine in tRNA + S-adenosyl-L-methionine = a 3-[(3S)-3-amino-3-carboxypropyl]uridine in tRNA + S-methyl-5'-thioadenosine + H(+) (RHEA:62432)
Comments:
- 3-[(3S)-3-amino-3-carboxypropyl]uridine (acp3U) is a highly conserved modification found in tRNA core region in bacteria and eukaryotes that confers thermal stability on tRNA.
- The enzyme from the bacterium Escherichia coli catalyzes the modification of uridine(47) in the V-loop of tRNAs for Arg(2), Ile(1), Ile(2), Ile(2)v, Lys, Met, Phe, Val(2)A, and Val(2)B.
- The human homologs DTWD1 and DTWD2 are responsible for acp3U formation at positions 20 and 20a, respectively, in the D-loop of several cytoplasmic tRNAs.

Swiss-Prot proteins (13 in 11 organisms):
- Arabidopsis thaliana (Mouse-ear cress): DTWD2A (F4IL05)
- Danio rerio (Zebrafish) (Brachydanio rerio): dtwd1 (Q5XJ56)
- Drosophila melanogaster (Fruit fly): Dtwd2 (Q9VI85)
- Escherichia coli (strain K12): tapT (Q47319)
- Homo sapiens (Human): DTWD1 (Q8N5C7), DTWD2 (Q8NBA8)
- Macaca fascicularis (Crab-eating macaque) (Cynomolgus monkey): DTWD2 (Q4R7M4)
- Mus musculus (Mouse): Dtwd1 (Q9D8U7), Dtwd2 (Q9D0U1)
- Pongo abelii (Sumatran orangutan) (Pongo pygmaeus abelii): DTWD1 (Q5RCQ0)
- Rattus norvegicus (Rat): Dtwd1 (Q6AYF5)
- Xenopus laevis (African clawed frog): dtwd1 (Q6DDV1)
- Xenopus tropicalis (Western clawed frog) (Silurana tropicalis): dtwd1 (Q28I29)
